Regulated entity: Spindle_assembly
Type: phenotype
Organism: Homo sapiens
Identifier: SIGNOR-PH60

Curated causal relations that act on it:
- CCAN complex (complex: CENPX, CENPC, ITGB3BP, CENPW, CENPP, CENPU, CENPQ, CENPL, CENPS, CENPI, CENPT, CENPN, CENPK, CENPO, CENPH, CENPM) up-regulates Spindle_assembly (phenotype) (indirect).
  Evidence (PMID 18007590; Homo sapiens): Based on our results, we propose that the cooperative action of CENP-A NAC/CAD subunits and the KMN network drives efficient chromosome segregation and bipolar spindle assembly during mitosis.
- CENPE (Centromere-associated protein E) up-regulates Spindle_assembly (phenotype) (indirect).
  Evidence (PMID 20383333): Additionally, cdr2 knockdown lead to a decrease (Table 3) in four other transcripts (AURKA, CENPE, SPC25 and TTK), which are involved in kinetochore and spindle biology
- Cytoplasmic_Dynein (protein family: DYNC1I1, DYNLL1, DYNC1I2, DYNC1H1, DYNC2H1, DYNLRB2, DYNLL2, DYNLRB1, DYNC1LI1) up-regulates Spindle_assembly (phenotype) (indirect).
  Evidence (PMID 16440056): The most abundant cytoplasmic dynein complex, cytoplasmic dynein 1, is involved in functions as diverse as spindle-pole organization and nuclear migration during mitosis, the positioning and functioning of the endoplasmic reticulum, the Golgi apparatus, and the nucleus, and also the minus-end-directed transport of vesicles, including endosomes and lysosomes, along microtubules and retrograde axonal transport in neurons.
- KIF11 (Kinesin-like protein KIF11) up-regulates Spindle_assembly (phenotype) (indirect).
  Evidence (PMID 21969468; Homo sapiens): The C-terminal fragment interferes with the TPX2–Eg5 interaction, relieving the inhibition of TPX2 on Eg5 and generating the observed spindle lengthening. According to this model, TPX2 and Eg5 should localize to microtubules in the spindle midzone.
- KIF4A (Chromosome-associated kinesin KIF4A) up-regulates Spindle_assembly (phenotype) (indirect).
  Evidence (PMID 15297875; Homo sapiens): These results suggest that KIF4 and its binding partner PRC1 play essential roles in the organization of central spindles and midzone formation. KIF4 deficiency leads to mislocalization of PRC1, MKLP1, CENP-E and chromosomal passenger proteins
- KMN network (complex: Ndc80 complex, MIS12 complex, KNL1 complex) up-regulates Spindle_assembly (phenotype) (indirect).
  Evidence (PMID 18007590; Homo sapiens): Based on our results, we propose that the cooperative action of CENP-A NAC/CAD subunits and the KMN network drives efficient chromosome segregation and bipolar spindle assembly during mitosis.
- PRC1 (Protein regulator of cytokinesis 1) up-regulates Spindle_assembly (phenotype) (indirect).
  Evidence (PMID 15297875; Homo sapiens): These results suggest that KIF4 and its binding partner PRC1 play essential roles in the organization of central spindles and midzone formation. KIF4 deficiency leads to mislocalization of PRC1, MKLP1, CENP-E and chromosomal passenger proteins